Recon3D flux-consistent model: O-glycan metabolism
Organism: Homo sapiens
18 reactions and 24 genes.

reaction | equation | compartment | EC | gene rule | PMID
GALNTg: Galnac Transferase, Golgi Apparatus | Uridine-5'-Diphosphate-N-Acetyl-D-Galactosamine + Protein-Linked Serine Or Threonine Residue (O-Glycosylation Site) → H+ + Uridine Diphosphate + Tn Antigen | Golgi apparatus | 2.4.1.41 | GALNT8 or GALNT12 or GALNT1 or GALNT9 or GALNT4 or GALNT10 or GALNT13 or GALNT6 or GALNT15 or GALNT5 or GALNT10 or GALNT2 or GALNT7 or GALNT8 or GALNT14 or GALNT11 or GALNT3 | 10767557, 12417297, 12507512, 12634319, 15147861, 9765313
CORE3GTg: Core 3 Beta-GlcNac-Transferase, Golgi Apparatus | Uridine-5'-Diphosphate-N-Acetyl-Alpha-D-Glucosamine + Tn Antigen → H+ + Uridine Diphosphate + Core 3 | Golgi apparatus | 2.4.1.147 | B3GNT6 | 11821425
CORE4GTg: Core 4 Beta6-Galnac-Transferase, Golgi Apparatus | Uridine-5'-Diphosphate-N-Acetyl-Alpha-D-Glucosamine + Core 3 → H+ + Uridine Diphosphate + Core 4 | Golgi apparatus | 2.4.1.148 | GCNT3 | 9915862
CORE5GTg: Core 5 Alpha-Galnac-Transferase, Golgi Apparatus | Uridine-5'-Diphosphate-N-Acetyl-D-Galactosamine + Tn Antigen → H+ + Uridine Diphosphate + Core 5 | Golgi apparatus | - | - | -
CORE6GTg: Core 6 Beta-GlcNac-Transferase A, Golgi Apparatus | Uridine-5'-Diphosphate-N-Acetyl-Alpha-D-Glucosamine + Tn Antigen → H+ + Uridine Diphosphate + Core 6 | Golgi apparatus | 2.4.1.102 | GCNT1 | 9915862
N4Tg: N-Acetylgalactosamine 4-Beta-Galactosyltransferase, Golgi Apparatus | Uridine-5'-Diphosphate-D-Galactose + Core 6 → H+ + Uridine Diphosphate + F1Alpha | Golgi apparatus | - | - | -
CORE7GTg: Core 7 Alpha-Galnac-Transferase, Golgi Apparatus | Uridine-5'-Diphosphate-N-Acetyl-D-Galactosamine + Tn Antigen → H+ + Uridine Diphosphate + Core 7 | Golgi apparatus | 2.4.1.147 | - | -
CORE8GTg: N-Acetylgalactosamine 3-Alpha-Galactosyltransferase, Golgi Apparatus | Uridine-5'-Diphosphate-D-Galactose + Tn Antigen → H+ + Uridine Diphosphate + Core 8 | Golgi apparatus | 2.4.1.148 | - | -
N3Tg: N-Acetylgalactosamine 3-Beta-Galactosyltransferase, Golgi Apparatus | Uridine-5'-Diphosphate-D-Galactose + Tn Antigen → H+ + Uridine Diphosphate + T-Antigen (Core 1) | Golgi apparatus | 2.4.1.122 | C1GALT1 | 11677243
A4GNT1g: Alpha 1, 4-N-Acetylglucosaminyltransferase, Golgi Apparatus | T-Antigen (Core 1) + Uridine-5'-Diphosphate-N-Acetyl-Alpha-D-Glucosamine → H+ + Uridine Diphosphate + GlcNac-Alpha-1,4-Core 1 | Golgi apparatus | 2.4.1.228 | A4GNT | 10430883
CORE2GTg: Core 2 Acetylglucosaminyltransferase, Golgi Apparatus | T-Antigen (Core 1) + Uridine-5'-Diphosphate-N-Acetyl-Alpha-D-Glucosamine → H+ + Uridine Diphosphate + Core 2 | Golgi apparatus | 2.4.1.102 | GCNT3 or GCNT1 or GCNT4 | 10753916, 9915862
A4GNT2g: Alpha 1, 4-N-Acetylglucosaminyltransferase, Golgi Apparatus | Uridine-5'-Diphosphate-N-Acetyl-Alpha-D-Glucosamine + Core 2 → H+ + Uridine Diphosphate + GlcNac-Alpha-1,4-Core 2 | Golgi apparatus | - | A4GNT | 10430883
S23Tg: Beta-Galactoside Alpha-2, 3-Sialyltransferase (T Antigen) | T-Antigen (Core 1) + Cytidine-5'-Monophosphate-N-Acetyl-Beta-Neuraminate → H+ + Cytidine 5'-Monophosphate + Sialyl-T Antigen | Golgi apparatus | 2.4.99.4 | ST3GAL1 or ST3GAL1 | 10504389, 8027041
NS26T2g: Alpha-N-Acetylgalactosaminide Alpha-2, 6-Sialyltransferase | Cytidine-5'-Monophosphate-N-Acetyl-Beta-Neuraminate + Sialyl-T Antigen → H+ + Cytidine 5'-Monophosphate + Disialyl-T Antigen | Golgi apparatus | 2.4.99.3 | ST6GALNAC1 | 10536037
NS26Tg: Alpha-N-Acetylgalactosaminide Alpha-2, 6-Sialyltransferase | Cytidine-5'-Monophosphate-N-Acetyl-Beta-Neuraminate + Tn Antigen → H+ + Cytidine 5'-Monophosphate + Sialyl-Tn Antigen | Golgi apparatus | 2.4.99.3 | ST6GALNAC1 | -
HMR_7180: Beta-1, 3-Galactosyl-O-Glycosyl-Glycoprotein Beta-1, 6-N-Acetylglucosaminyltransferase | Uridine-5'-Diphosphate-N-Acetyl-Alpha-D-Glucosamine + Tn Antigen → Uridine Diphosphate + (GalNAc)1 (GlcNAc)1 (Ser/Thr)1 | Golgi apparatus | 2.4.1.102 | GCNT3 or GCNT4 or GCNT1 | -
HMR_7181: HMR 7181 | Uridine-5'-Diphosphate-D-Galactose + (GalNAc)1 (GlcNAc)1 (Ser/Thr)1 → Uridine Diphosphate + (Gal)1 (GalNAc)1 (GlcNAc)1 (Ser/Thr)1 | Golgi apparatus | 2.4.1.- | B4GALT5 | -
HMR_7197: HMR 7197 | L-Serine → H2O + Protein-Linked Serine Residue (Glycosaminoglycan Attachment Site) | cytosol | 2.6.1.5 | - | -

Genes: A4GNT, GCNT3, GCNT1, GCNT4, B3GNT6, GALNT8, GALNT12, GALNT1, GALNT9, GALNT4, GALNT10, GALNT13, GALNT6, GALNT15, GALNT5, GALNT2, GALNT7, GALNT14, GALNT11, GALNT3, C1GALT1, ST6GALNAC1, ST3GAL1, B4GALT5